POU1F1 (POU class 1 homeobox 1)
Homo sapiens, TRRUST v2

Content: regulatory links found by sentence-based text mining and checked by hand

Activated targets (7):
- POU1F1 (POU class 1 homeobox 1): PMID 22199144
- TSHB (thyroid stimulating hormone subunit beta): PMID 7529501, 12655183, 16901973, 9167960, 9207961
- GHR (growth hormone receptor): PMID 7529501
- VDR (vitamin D receptor): PMID 17456792
- PRL (prolactin): PMID 16879162, 7529501, 11081207, 11874696, 17240357, 17933456, 19808898, 7877625, 9207961, 9822660
- GH1 (growth hormone 1): PMID 16061841, 7529501, 11081207, 11874696, 15998782, 17456792, 7608249, 7877625, 9207961
- GH2 (growth hormone 2): PMID 7608249

Targets, direction not stated (4):
- BDKRB1 (bradykinin receptor B1): PMID 10842322
- INSM1 (INSM transcriptional repressor 1): PMID 8188699
- REN (renin): PMID 8914017
- CGA (glycoprotein hormones, alpha polypeptide): PMID 11081207
